Secondary metabolite biosynthesis in Pyrenochaetopsis sp

Class: Secondary metabolite biosynthesis

Member: Hybrid PKS-NRPS synthetase phm1, gene phm1, UniProt A0A2Z5XAL7, EC 2.3.1.-, 6.3.2.-
  Function: Hybrid PKS-NRPS synthetase; part of the gene cluster that mediates the biosynthesis of the trans-fused decalin-containing tetramic acid phomasetin, the stereochemical opposite of the HIV-1 integrase inhibitor equisetin (PubMed:29972614). The PKS module of phm1 together with the enoylreductase phm4 catalyze the formation of the polyketide unit which is then conjugated to L-serine by the condensation domain of the phm1 NRPS module (PubMed:29972614). Activity of the Dieckmann cyclase domain (RED) of phm1 results in release of the Dieckmann product intermediate (PubMed:29972614). The Diels-Alderase phm7 then uses the Dieckmann product of phm1 as substrate and catalyzes the Diels-Alder cycloaddition to form the decalin ring of N-desmethylphomasetin (PubMed:29972614, PubMed:34121297). N-desmethylphomasetin is further methylated to phomasetin by the methyltransferase phm5 (PubMed:29972614).
  Evidence for the pathway: experimental (PMID:29972614)
Member: Trans-enoyl reductase phm4, gene phm4, UniProt A0A2Z5XAK4, EC 1.-.-.-
  Function: Trans-enoyl reductase; part of the gene cluster that mediates the biosynthesis of the trans-fused decalin-containing tetramic acid phomasetin, the stereochemical opposite of the HIV-1 integrase inhibitor equisetin (PubMed:29972614). The PKS module of phm1 together with the enoylreductase phm4 catalyze the formation of the polyketide unit which is then conjugated to L-serine by the condensation domain of the phm1 NRPS module (PubMed:29972614). Activity of the Dieckmann cyclase domain (RED) of phm1 results in release of the Dieckmann product intermediate (PubMed:29972614). The Diels-Alderase phm7 then uses the Dieckmann product of phm1 as substrate and catalyzes the Diels-Alder cycloaddition to form the decalin ring of N-desmethylphomasetin (PubMed:29972614, PubMed:34121297). N-desmethylphomasetin is further methylated to phomasetin by the methyltransferase phm5 (PubMed:29972614).
  Evidence for the pathway: experimental (PMID:29972614)
Member: Methyltransferase phm5, gene phm5, UniProt A0A2Z5XAK6, EC 2.1.1.-
  Function: Methyltransferase; part of the gene cluster that mediates the biosynthesis of the trans-fused decalin-containing tetramic acid phomasetin, the stereochemical opposite of the HIV-1 integrase inhibitor equisetin (PubMed:29972614). The PKS module of phm1 together with the enoylreductase phm4 catalyze the formation of the polyketide unit which is then conjugated to L-serine by the condensation domain of the phm1 NRPS module (PubMed:29972614). Activity of the Dieckmann cyclase domain (RED) of phm1 results in release of the Dieckmann product intermediate (PubMed:29972614). The Diels-Alderase phm7 then uses the Dieckmann product of phm1 as substrate and catalyzes the Diels-Alder cycloaddition to form the decalin ring of N-desmethylphomasetin (PubMed:29972614, PubMed:34121297). N-desmethylphomasetin is further methylated to phomasetin by the methyltransferase phm5 (PubMed:29972614).
  Evidence for the pathway: experimental (PMID:29972614)
Member: Diels-Alderase phm7, gene phm7, UniProt A0A2Z5XAU0, EC 5.5.1.-
  Regulation: 3-aminomethyl-p-menthane which is similar to the phomasetin substructure, dose-dependently inhibits phm7 activity in vitro and production of phomasetin in the fungus.
  Function: Diels-Alderase; part of the gene cluster that mediates the biosynthesis of the trans-fused decalin-containing tetramic acid phomasetin, the stereochemical opposite of the HIV-1 integrase inhibitor equisetin (PubMed:29972614). The PKS module of phm1 together with the enoylreductase phm4 catalyze the formation of the polyketide unit which is then conjugated to L-serine by the condensation domain of the phm1 NRPS module (PubMed:29972614). Activity of the Dieckmann cyclase domain (RED) of phm1 results in release of the Dieckmann product intermediate (PubMed:29972614). The Diels-Alderase phm7 then uses the Dieckmann product of phm1 as substrate and catalyzes the Diels-Alder cycloaddition to form the decalin ring of N-desmethylphomasetin (PubMed:29972614, PubMed:34121297). N-desmethylphomasetin is further methylated to phomasetin by the methyltransferase phm5 (PubMed:29972614).
  Evidence for the pathway: experimental (PMID:29972614)
